CMP-N-acetylneuraminate + G00393 <=> CMP + G00251
KEGG reaction R05905

Equation
CMP-N-acetylneuraminate + G00393 <=> CMP + G00251

Enzymes
* 2.4.99.2 Transferred to (EC 2.4.3.1)
